Hyperlysinemia II or Saccharopinuria
Source: PathBank, through Pathway Commons. Organism: Homo sapiens.
Pathway Commons derived these pairs by rule from the database's reactions. Any PMIDs belong to those reactions, and may not test the pair.

Network:
- AADAT catalyses a step that precedes the step catalysed by AASS; DHTKD1 [PMID 2188967, 9727038, 11752427, 12126930, 15946682, 18056995 and 2 more]; DLD, DLST [PMID 2188967, 9727038, 11752427, 12126930, 15946682, 18056995 and 1 more].
- AASS catalyses a step that precedes the step catalysed by AADAT; ALDH7A1 [PMID 235294, 1169916, 6434529, 10775527, 16491085, 19885858].
- ACAT1 catalyses a step that precedes the step catalysed by ACAT2 [PMID 5725512, 15733928, 17371050]; DHTKD1 [PMID 2188967, 9727038, 11752427, 15946682, 17371050, 20167786 and 2 more]; DLD [PMID 676035, 1429740, 1542694, 2188967, 2365818, 2914958 and 19 more]; DLST [PMID 676035, 1542694, 2188967, 8076640, 9727038, 11752427 and 5 more].
- ACAT2 catalyses a step that precedes the step catalysed by ACAT1 [PMID 5725512, 15733928, 17371050]; DHTKD1 [PMID 15733928, 23141293]; DLD [PMID 2365818, 3718468, 9621512, 15733928]; DLST.
- ALDH7A1 catalyses a step that precedes the step catalysed by AADAT [PMID 12126930, 16491085, 18056995, 18056996, 19885858].
- DHTKD1 catalyses a step that precedes the step catalysed by GCDH [PMID 2188967, 9727038, 11705404, 11752427, 15274622, 15946682 and 2 more].
- DLD catalyses a step that precedes the step catalysed by ACAT1 [PMID 676035, 3174635, 9045657, 12372595, 16049940, 16436377 and 2 more]; ACAT2; GCDH [PMID 2188967, 9727038, 11752427, 15274622, 15946682, 18775954].
- DLST catalyses a step that precedes the step catalysed by GCDH [PMID 2188967, 9727038, 11752427, 15274622, 15946682, 18775954].
- ECHS1 catalyses a step that precedes the step catalysed by HADH [PMID 1121275, 2817332, 4452359, 6137188, 7558027, 7567999 and 27 more]; HSD17B10 [PMID 1121275, 4452359, 6137188, 7558027, 7567999, 7649996 and 26 more].
- GCDH catalyses a step that precedes the step catalysed by ECHS1 [PMID 7558027, 9073515, 11705404].
- HADH catalyses a step that precedes the step catalysed by ACAT1 [PMID 676035, 3709573, 8687463, 10231530, 17143551, 17143552 and 2 more]; ACAT2; HSD17B10 [PMID 4452359, 6137188, 7567999, 7834997, 8962082, 11750882].
- HSD17B10 catalyses a step that precedes the step catalysed by ACAT1 [PMID 676035, 5725512, 12696021, 12872843, 15342248, 17143551 and 2 more]; ACAT2 [PMID 12696021]; HADH [PMID 4452359, 6137188, 7567999, 7834997, 8962082, 11750882].
- SLC25A2 catalyses a step that precedes the step catalysed by AASS.
- SLC7A2 catalyses a step that precedes the step catalysed by SLC25A2 [PMID 1348489, 7534987, 8954799, 11342143, 11414754, 11591158 and 4 more].
- Coenzyme A is consumed under control of ACAT1, ACAT2, DHTKD1, DLD, DLST.
- Each of acetoacetyl-CoA, acetyl-CoA is consumed under control of ACAT1, ACAT2.
- Each of water, crotonoyl-CoA is consumed under control of ECHS1.
- (R)-3-hydroxybutanoyl-CoA is consumed under control of ECHS1, HADH, HSD17B10.
- glutaryl-CoA is consumed under control of GCDH.
- 2-oxoadipic acid is consumed under control of AADAT, DHTKD1, DLD, DLST.
- NAD(+) is consumed under control of HADH, HSD17B10.
- Each of L-glutamic acid, 2-aminoadipic acid is consumed under control of AADAT.
- L-saccharopine is consumed under control of AASS [PMID 6434529, 10775527].
- allysine is consumed under control of ALDH7A1 [PMID 21185811].
- L-lysine is consumed under control of AASS.
- L-pipecolic acid is consumed under control of PIPOX [PMID 10772957].
- 2-oxoglutaric acid is consumed under control of AADAT, AASS.
- Coenzyme A is used to produce acetyl-CoA, glutaryl-CoA.
- acetoacetyl-CoA is used to produce acetyl-CoA.
- acetyl-CoA is used to produce Coenzyme A, acetoacetyl-CoA.
- Each of water, crotonoyl-CoA is used to produce (R)-3-hydroxybutanoyl-CoA.
- (R)-3-hydroxybutanoyl-CoA is used to produce NADH, acetoacetyl-CoA, crotonoyl-CoA, hydron, water.
- glutaryl-CoA is used to produce crotonoyl-CoA.
- 2-oxoadipic acid is used to produce 2-aminoadipic acid, 2-oxoglutaric acid, glutaryl-CoA.
- NAD(+) is used to produce NADH, acetoacetyl-CoA, hydron.
- L-glutamic acid is used to produce 2-aminoadipic acid, 2-oxoglutaric acid.
- L-saccharopine is used to produce L-glutamic acid, allysine.
- allysine is used to produce 1-piperideine-6-carboxylic acid, 2-aminoadipic acid.
- L-lysine is used to produce L-saccharopine.
- L-pipecolic acid is used to produce hydrogen peroxide [PMID 10772957]; 1-piperideine-6-carboxylic acid.
- 2-oxoglutaric acid is used to produce 2-oxoadipic acid, L-glutamic acid, L-saccharopine.
- 2-aminoadipic acid is used to produce 2-oxoadipic acid, L-glutamic acid.
- 1-piperideine-6-carboxylic acid is used to produce allysine.
- AADAT controls production of 2-aminoadipic acid, 2-oxoadipic acid, 2-oxoglutaric acid, L-glutamic acid.
- AASS controls production of L-glutamic acid, allysine; L-saccharopine [PMID 6434529, 10775527].
- Each of ACAT1, ACAT2 controls production of Coenzyme A, acetoacetyl-CoA, acetyl-CoA.
- ALDH7A1 controls production of 2-aminoadipic acid.
- Each of DHTKD1, DLD, DLST controls production of glutaryl-CoA.
- ECHS1 controls production of (R)-3-hydroxybutanoyl-CoA, crotonoyl-CoA, water.
- GCDH controls production of crotonoyl-CoA.
- Each of HADH, HSD17B10 controls production of NADH, acetoacetyl-CoA, hydron.
- PIPOX controls production of hydrogen peroxide [PMID 10642506, 10772957, 24043460]; 1-piperideine-6-carboxylic acid [PMID 10772957].
- Coenzyme A reacts with 2-oxoadipic acid, acetoacetyl-CoA.
- water reacts with crotonoyl-CoA.
- (R)-3-hydroxybutanoyl-CoA reacts with NAD(+).
- 2-oxoadipic acid reacts with L-glutamic acid.
- L-lysine reacts with 2-oxoglutaric acid.
- 2-oxoglutaric acid reacts with 2-aminoadipic acid.
- Each of SLC25A2, SLC7A2 controls transport of the chemical L-lysine.
- Found in complexes with one another: DHTKD1, DLD, DLST [PMID 29211711].

Genes (15): AADAT, AASS, ACAT1, ACAT2, ALDH7A1, DHTKD1, DLD, DLST, ECHS1, GCDH, HADH, HSD17B10, PIPOX, SLC25A2, SLC7A2
Small molecules (20): (R)-3-hydroxybutanoyl-CoA; 1-piperideine-6-carboxylic acid; 2-aminoadipic acid; 2-oxoadipic acid; 2-oxoglutaric acid; Coenzyme A; L-glutamic acid; L-lysine; L-pipecolic acid; L-saccharopine; NAD(+); NADH; acetoacetyl-CoA; acetyl-CoA; allysine; crotonoyl-CoA; glutaryl-CoA; hydrogen peroxide; hydron; water